pew (ZFIN:ZDB-GENE-070117-2257)
Organism: Danio rerio
Type: Gene Ontology causal activity model

Annotated activities:
- ZDB-GENE-070117-2257 acts causally upstream of or within developmental pigmentation [mutant phenotype: PMID 9007256]